12(R)-HPETE (cpd10509) in ModelSEED biochemistry

formula C20H31O4, charge -1, mass 335.0; SMILES CCCCC/C=C\C[C@H](/C=C/C=C\C/C=C\CCCC(=O)[O-])OO; InChIKey ZIOZYRSDNLNNNJ-ZYBDYUKJSA-M

Synonyms: (12R)-HpETE; (12R)-HPETE; (12R)-hydroperoxy-(5Z,8Z,10E,14Z)-eicosatetraenoate; (5Z,8Z,10E,12R,14Z)-12-hydroperoxyicosa-5,8,10,14-tetraenoate; (5Z,8Z,10E,14Z)-(12R)-12-Hydroperoxyeicosa-5,8,10,14-tetraenoic acid; (5Z,8Z,10E,14Z)-(12R)-12-Hydroperoxyicosa-5,8,10,14-tetraenoic acid

KEGG C14812; MetaCyc CPD-15852; ChEBI 75230; BiGG 12RHPET

Formed in:
- O2 + Arachidonate => 12(R)-HPETE (rxn04844, EC 1.13.11.-)
- H2O + 12(R)-HETE => 2 GSH + 12(R)-HPETE (rxn59552)
Consumed in:
- 12(R)-HPETE <=> (5Z,9E,14Z)-(8R,11R,12R)-8-hydroxy-11,12-epoxyicosa-5,9,14-trienoate (rxn43763)
- 12(R)-HPETE => H2O + 12-KETE (rxn44524, EC 4.2.1.152)
- 12(R)-HPETE <=> (5Z,9E,14Z)-(11S,12S)-11,12-Epoxy-8-hydroxyeicosa-5,9,14-trienoic acid (rxn60319)